malononitrilamide 279
Homo sapiens, Comparative Toxicogenomics Database, MeSH C115283

Malononitrilamide 279 results in decreased activity of protein:
- DHODH (PMID 9802339)
